Curated chemical-gene interactions, Comparative Toxicogenomics Database
Organism: Rattus norvegicus

The compound results in decreased activity of protein modified form:
- Agt (PMID 9176287)

Compound: angiotensin III, Ile(7)- (MeSH C056764)
